# PRXR1
Organism: Arabidopsis thaliana

Receptors in cell-cell communication lists:
1. BRL2 (Serine/threonine-protein kinase BRI1-like 2): listed by PlantPhoneDB; from IntAct; from BIOGRID